Automatic matches of the figure's words to Homo sapiens gene names (unchecked): NAGA, GBGT1, GALK1

Caption: Impaired polyamine synthesis in S. pneumoniae impacts the availability of precursors for capsule (CPS) synthesis. Characterization of a putative lysine decarboxylase deletion strain of S. pneumoniae TIGR4 by RNA-Seq and metabolomics identified changes (blue represents increase and red represents decrease) in the genes (italicized) and metabolites in the deletion strain relative to the wild type that could explain the previously reported loss of the capsule. The deletion strain is impaired in the interconversion of UDP-Glu and UDP-Gal via the Leloir pathway (gray square) due to the reduced expression of galk and galT2 genes, that can reduce the availability of UDP-Gal precursor of the repeat unit of the serotype 4 capsule (open white oval). Carbon flux through glycolysis (yellow oval) is reduced in ΔcadA confirmed by the accumulation of glucose 6-phosphate and NAD+, intermediates of the pathway and reduced levels of the end product pyruvate. Enzymatic reactions are shown as black arrows and multi-step reactions are represented by a broken arrow. Upregulation of N-acetylglucosamine-6- phosphate deacetylase (NagA∗) and GlcN6P deaminase (NagB∗) that could degrade intermediates of UDP-GlcNAc, at the protein level, was earlier reported and was observed at the RNA level in this study. Reduced synthesis of UDP-GlcNAc due to reduced expression of glmS and increased degradation due to higher expression of nagA and nagB will limit the availability of this nucleotide sugar substrate for epimerases that synthesize all three acetylated UDP-sugars of the repeat unit. Accumulation of orotate indicates impaired ability to synthesize UTP, a precursor for UDP-GlcNAc synthesis. The net effect of these changes in metabolism in ΔcadA results in the reduced availability of precursors for CPS synthesis (red rectangle).
Paper: Polyamine Synthesis Effects Capsule Expression by Reduction of Precursors in Streptococcus pneumoniae. Moses B. Ayoola, et al. Front Microbiol. 2019;10:1996. PMC6727871, F1
Pathway figure: Impaired polyamine synthesis in S
